# ComB8 competence protein
KEGG ortholog K12050
Symbol: comB8

Functional classification
KEGG Orthology (KO) > Brite Hierarchies > Protein families: signaling and cellular processes > Secretion system
Secretion system > Type IV secretion system > DNA uptake competence system protein

Cross-references
COG: COG3736
TC: 3.A.7.8.1

References
Hofreuter D et al. Topology and membrane interaction of Helicobacter pylori ComB proteins involved in natural transformation competence. Int J Med Microbiol 293:153-65 (2003) doi:10.1078/1438-4221-00258
Karnholz A et al. Functional and topological characterization of novel components of the comB DNA transformation competence system in Helicobacter pylori. J Bacteriol 188:882-93 (2006) doi:10.1128/JB.188.3.882-893.2006
